Organism: Homo sapiens
Source: HPA subcellular, additional location

Members (9):
1. NBPF1, NBPF10, NBPF12, NBPF14, NBPF15, NBPF19, NBPF26, NBPF8, NBPF9

Category: Cytokinetic bridge;End piece;Golgi apparatus;Microtubules;Mid piece;Principal piece;Vesicles